Cadmium Chloride (part 16 of 32)
Homo sapiens, Comparative Toxicogenomics Database, MeSH D019256

- [[Cadmium Chloride results in increased abundance of Cadmium] which co-treated with fenvalerate] results in increased phosphorylation of MAPK3 protein (PMID 28949029)
- [Cadmium Chloride results in increased abundance of Cadmium] which results in increased phosphorylation of MAPK3 protein (PMID 30804470, 31468104, 31860779)
- Cadmium Chloride results in increased phosphorylation of and results in increased activity of MAPK3 protein (PMID 14610070, 18703135, 21544200)
- diacetyldichlorofluorescein inhibits the reaction [Cadmium Chloride results in increased phosphorylation of MAPK3 protein] (PMID 16959797)
- diphenyleneiodonium inhibits the reaction [Cadmium Chloride results in increased activity of MAPK3 protein] (PMID 19429262)
- diphenyleneiodonium inhibits the reaction [Cadmium Chloride results in increased phosphorylation of and results in increased activity of MAPK3 protein] (PMID 21984483)
- Egtazic Acid inhibits the reaction [Cadmium Chloride results in increased phosphorylation of and results in increased activity of MAPK3 protein] (PMID 21544200)
- Fulvestrant inhibits the reaction [Cadmium Chloride results in increased phosphorylation of and results in increased activity of MAPK3 protein] (PMID 27071941)
- Fulvestrant inhibits the reaction [Cadmium Chloride results in increased phosphorylation of MAPK3 protein] (PMID 17125913, 19041697, 30682495)
- KT 5823 inhibits the reaction [Cadmium Chloride results in increased phosphorylation of MAPK3 protein] (PMID 35122928)
- MAPK3 promotes the reaction [Cadmium Chloride results in increased expression of MUC8 mRNA] (PMID 26782637)
- RTKI cpd inhibits the reaction [Cadmium Chloride results in increased phosphorylation of and results in increased activity of MAPK3 protein] (PMID 27071941)
- RTKI cpd inhibits the reaction [Cadmium Chloride results in increased phosphorylation of MAPK3 protein] (PMID 25744307, 26385184)
- Sirolimus inhibits the reaction [Cadmium Chloride results in increased phosphorylation of and results in increased activity of MAPK3 protein] (PMID 21984483)
- Sirolimus inhibits the reaction [Cadmium Chloride results in increased phosphorylation of MAPK3 protein] (PMID 26046303)
- [Sirolimus results in increased activity of PPP2CA protein] inhibits the reaction [Cadmium Chloride results in increased phosphorylation of MAPK3 protein] (PMID 26046303)
- Tetradecanoylphorbol Acetate promotes the reaction [Cadmium Chloride results in increased phosphorylation of and results in increased activity of MAPK3 protein] (PMID 14610070)
- tin protoporphyrin IX inhibits the reaction [Cadmium Chloride results in increased phosphorylation of MAPK3 protein] (PMID 35122928)
- TLR4 promotes the reaction [Cadmium Chloride results in increased phosphorylation of MAPK3 protein] (PMID 26782637)
- Trifluoperazine inhibits the reaction [Cadmium Chloride results in increased phosphorylation of and results in increased activity of MAPK3 protein] (PMID 21544200)
- U 0126 inhibits the reaction [Cadmium Chloride promotes the reaction [3-methyladenine results in increased phosphorylation of MAPK3 protein]] (PMID 34580807)
- U 0126 inhibits the reaction [Cadmium Chloride results in decreased expression of and results in increased phosphorylation of MAPK3 protein] (PMID 34580807)
- U 0126 inhibits the reaction [[Cadmium Chloride results in increased abundance of Cadmium] which results in increased phosphorylation of MAPK3 protein] (PMID 31860779)
- U 0126 inhibits the reaction [Cadmium Chloride results in increased phosphorylation of and results in increased activity of MAPK3 protein] (PMID 21984483)
- U 0126 inhibits the reaction [Cadmium Chloride results in increased phosphorylation of MAPK3 protein] (PMID 21219922)
- [sodium arsenite co-treated with Cadmium Chloride co-treated with chromic oxide co-treated with chromous chloride co-treated with lead acetate] results in decreased expression of MAPK4 mRNA (PMID 12634122)
- BIX 02189 inhibits the reaction [Cadmium Chloride results in increased phosphorylation of MAPK7 protein] (PMID 22521884)
- 1,2-bis(2-aminophenoxy)ethane N,N,N',N'-tetraacetic acid acetoxymethyl ester inhibits the reaction [Cadmium Chloride results in increased phosphorylation of and results in increased activity of MAPK8 protein] (PMID 21544200)
- 2-(5-benzo(1,3)dioxol-5-yl-2-tert-butyl-3H-imidazol-4-yl)-6-methylpyridine hydrochloride inhibits the reaction [[Cadmium Chloride results in increased abundance of Cadmium] which results in increased phosphorylation of MAPK8 protein] (PMID 30804470)
- 4-(5-benzo(1,3)dioxol-5-yl-4-pyridin-2-yl-1H-imidazol-2-yl)benzamide inhibits the reaction [[Cadmium Chloride results in increased abundance of Cadmium] which results in increased phosphorylation of MAPK8 protein] (PMID 30804470)
- Acetylcysteine inhibits the reaction [[Cadmium Chloride results in increased abundance of Cadmium] which results in increased phosphorylation of MAPK8 protein] (PMID 34510229)
- Acetylcysteine inhibits the reaction [Cadmium Chloride results in increased phosphorylation of MAPK8 protein] (PMID 35122928)
- [Cadmium Chloride results in increased abundance of Cadmium] which results in increased phosphorylation of MAPK8 protein (PMID 28949029, 30804470, 34510229)
- Cadmium Chloride results in increased phosphorylation of and results in increased activity of MAPK8 protein (PMID 21544200)
- Egtazic Acid inhibits the reaction [Cadmium Chloride results in increased phosphorylation of and results in increased activity of MAPK8 protein] (PMID 21544200)
- fenvalerate inhibits the reaction [[Cadmium Chloride results in increased abundance of Cadmium] which results in increased phosphorylation of MAPK8 protein] (PMID 28949029)
- KT 5823 inhibits the reaction [Cadmium Chloride results in increased phosphorylation of MAPK8 protein] (PMID 35122928)
- MAPK8 protein results in increased susceptibility to Cadmium Chloride (PMID 25374377)
- pyrazolanthrone inhibits the reaction [Cadmium Chloride results in increased phosphorylation of MAPK8 protein] (PMID 21219922)
- salubrinal inhibits the reaction [Cadmium Chloride results in increased phosphorylation of MAPK8 protein] (PMID 21809093)
- tin protoporphyrin IX inhibits the reaction [Cadmium Chloride results in increased phosphorylation of MAPK8 protein] (PMID 35122928)
- Trifluoperazine inhibits the reaction [Cadmium Chloride results in increased phosphorylation of and results in increased activity of MAPK8 protein] (PMID 21544200)
- [Cadmium Chloride results in increased abundance of Cadmium] which results in increased expression of MAPK8IP2 mRNA (PMID 29741670)
- 1,2-bis(2-aminophenoxy)ethane N,N,N',N'-tetraacetic acid acetoxymethyl ester inhibits the reaction [Cadmium Chloride results in increased phosphorylation of and results in increased activity of MAPK9 protein] (PMID 21544200)
- Acetylcysteine inhibits the reaction [Cadmium Chloride results in increased phosphorylation of MAPK9 protein] (PMID 35122928)
- Cadmium Chloride results in increased phosphorylation of and results in increased activity of MAPK9 protein (PMID 21544200)
- Egtazic Acid inhibits the reaction [Cadmium Chloride results in increased phosphorylation of and results in increased activity of MAPK9 protein] (PMID 21544200)
- KT 5823 inhibits the reaction [Cadmium Chloride results in increased phosphorylation of MAPK9 protein] (PMID 35122928)
- [sodium arsenite co-treated with Cadmium Chloride co-treated with chromic oxide co-treated with chromous chloride co-treated with lead acetate] results in decreased expression of MAPK9 mRNA (PMID 12634122)
- tin protoporphyrin IX inhibits the reaction [Cadmium Chloride results in increased phosphorylation of MAPK9 protein] (PMID 35122928)
- Trifluoperazine inhibits the reaction [Cadmium Chloride results in increased phosphorylation of and results in increased activity of MAPK9 protein] (PMID 21544200)
- SB 203580 inhibits the reaction [Cadmium Chloride results in increased phosphorylation of MAPKAPK2 protein] (PMID 21219922)
- [Cadmium Chloride results in increased abundance of Cadmium] which results in increased expression of MAPRE1 mRNA (PMID 35301059)
- [Cadmium Chloride results in increased abundance of Cadmium] which results in increased expression of MAPRE1 protein (PMID 33040242)
- [Cadmium Chloride results in increased abundance of Cadmium] which results in increased expression of MARCHF2 mRNA (PMID 35301059)
- [Cadmium Chloride results in increased abundance of Cadmium] which results in decreased expression of MARCHF8 mRNA (PMID 35301059)
- [Cadmium Chloride results in increased abundance of Cadmium] which results in decreased expression of MARF1 mRNA (PMID 35301059)
- [Cadmium Chloride results in increased abundance of Cadmium] which results in decreased expression of MARK4 mRNA (PMID 35301059)
- 2-bromopalmitate inhibits the reaction [[Cadmium Chloride results in increased abundance of Cadmium] which results in increased palmitoylation of MAT2B protein] (PMID 38195004)
- [Cadmium Chloride results in increased abundance of Cadmium] which results in increased palmitoylation of MAT2B protein (PMID 38195004)
- [sodium arsenite co-treated with Cadmium Chloride co-treated with chromic oxide co-treated with chromous chloride co-treated with lead acetate] results in decreased expression of MATK mRNA (PMID 12634122)
- [Cadmium Chloride results in increased abundance of Cadmium] which results in decreased expression of MAVS mRNA (PMID 35301059)
- [Cadmium Chloride results in increased abundance of Cadmium] which results in increased expression of MBD3 mRNA (PMID 35301059)
- [Cadmium Chloride results in increased abundance of Cadmium] which results in decreased expression of MBD3L3 mRNA (PMID 35301059)
- [Cadmium Chloride results in increased abundance of Cadmium] which results in increased expression of MBD4 mRNA (PMID 31390735)
- [Cadmium Chloride results in increased abundance of Cadmium] which results in decreased expression of MBD6 mRNA (PMID 35301059)
- [Cadmium Chloride results in increased abundance of Cadmium] which results in decreased expression of MBOAT4 mRNA (PMID 35301059)
- [Cadmium Chloride results in increased abundance of Cadmium] which results in decreased expression of MC2R mRNA (PMID 35301059)
- [Cadmium Chloride results in increased abundance of Cadmium] which results in decreased expression of MCAM mRNA (PMID 29741670)
- [Cadmium Chloride results in increased abundance of Cadmium] which results in increased expression of MCAT mRNA (PMID 35301059)
- [sodium arsenite co-treated with Cadmium Chloride co-treated with chromic oxide co-treated with chromous chloride co-treated with lead acetate] results in decreased expression of MCC mRNA (PMID 12634122)
- [sodium arsenite co-treated with Cadmium Chloride co-treated with chromic oxide co-treated with chromous chloride co-treated with lead acetate] results in decreased expression of MCF2 mRNA (PMID 12634122)
- [Cadmium Chloride results in increased abundance of Cadmium] which results in decreased expression of MCHR1 mRNA (PMID 35301059)
- [[Cadmium Chloride results in increased abundance of Cadmium] which co-treated with fenvalerate] results in increased expression of MCL1 protein (PMID 28949029)
- [Cadmium Chloride results in increased abundance of Cadmium] which results in increased expression of MCL1 mRNA (PMID 35301059)
- STAT3 protein inhibits the reaction [Cadmium Chloride results in decreased expression of MCL1 mRNA] (PMID 33813002)
- [Cadmium Chloride results in increased abundance of Cadmium] which results in increased expression of MCM3AP mRNA (PMID 35301059)
- 2-bromopalmitate inhibits the reaction [[Cadmium Chloride results in increased abundance of Cadmium] which results in increased palmitoylation of MCM6 protein] (PMID 38195004)
- [Cadmium Chloride results in increased abundance of Cadmium] which results in increased palmitoylation of MCM6 protein (PMID 38195004)
- [Cadmium Chloride results in increased abundance of Cadmium] which results in decreased expression of MCM8 mRNA (PMID 35301059)
- [Cadmium Chloride results in increased abundance of Cadmium] which results in increased expression of MCRIP1 mRNA (PMID 35301059)
- [Cadmium Chloride results in increased abundance of Cadmium] which results in decreased expression of MCU mRNA (PMID 35301059)
- [Cadmium Chloride results in increased abundance of Cadmium] which results in increased expression of MCUB mRNA (PMID 35301059)
- 2-(2-amino-3-methoxyphenyl)-4H-1-benzopyran-4-one inhibits the reaction [Cadmium Chloride results in increased phosphorylation of MDM2 protein] (PMID 25744307)
- Cadmium Chloride affects the reaction [Benzo(a)pyrene results in increased phosphorylation of MDM2 protein] (PMID 25744307)
- Cadmium Chloride affects the reaction [Etoposide results in increased phosphorylation of MDM2 protein] (PMID 25744307)
- Cadmium Chloride affects the reaction [Fluorouracil results in increased phosphorylation of MDM2 protein] (PMID 25744307)
- [Cadmium Chloride results in increased abundance of Cadmium] which results in increased expression of MDN1 mRNA (PMID 35301059)
- [Cadmium Chloride results in increased abundance of Cadmium] which results in increased expression of MECOM mRNA (PMID 35301059)
- [Cadmium Chloride results in increased abundance of Cadmium] which results in decreased expression of MED13L mRNA (PMID 35301059)
- [Cadmium Chloride results in increased abundance of Cadmium] which results in decreased expression of MED14 mRNA (PMID 35301059)
- [Cadmium Chloride results in increased abundance of Cadmium] which results in decreased expression of MED15 mRNA (PMID 35301059)
- [Cadmium Chloride results in increased abundance of Cadmium] which results in decreased expression of MED19 mRNA (PMID 35301059)
- 2-bromopalmitate inhibits the reaction [[Cadmium Chloride results in increased abundance of Cadmium] which results in increased palmitoylation of MED27 protein] (PMID 38195004)
- [Cadmium Chloride results in increased abundance of Cadmium] which results in increased palmitoylation of MED27 protein (PMID 38195004)
- [Cadmium Chloride results in increased abundance of Cadmium] which results in decreased expression of MEF2D mRNA (PMID 35301059)
- Decitabine inhibits the reaction [Cadmium Chloride results in decreased expression of MEG3 mRNA] (PMID 34520792)
- MEG3 mRNA inhibits the reaction [Cadmium Chloride results in increased phosphorylation of RB1 protein] (PMID 34520792)
- MEG3 mRNA results in decreased susceptibility to Cadmium Chloride (PMID 34520792)
- [Cadmium Chloride results in increased abundance of Cadmium] which results in decreased expression of MEIOC mRNA (PMID 35301059)
- [Cadmium Chloride results in increased abundance of Cadmium] which results in increased expression of MEIS1 mRNA (PMID 35301059)
- [Cadmium Chloride results in increased abundance of Cadmium] which results in increased ubiquitination of MET protein (PMID 33040242)
- Cadmium Chloride results in decreased expression of and results in increased methylation of METAP2 mRNA (PMID 33830842)
- [Cadmium Chloride results in increased abundance of Cadmium] which results in increased expression of METRN mRNA (PMID 35301059)
- [Cadmium Chloride results in increased abundance of Cadmium] which results in increased expression of METRNL mRNA (PMID 35301059)
- [Cadmium Chloride results in increased abundance of Cadmium] which results in increased expression of METTL17 mRNA (PMID 35301059)
- [Cadmium Chloride results in increased abundance of Cadmium] which results in increased expression of METTL18 mRNA (PMID 35301059)
- [Cadmium Chloride results in increased abundance of Cadmium] which results in increased expression of METTL3 mRNA (PMID 35301059)
- [Cadmium Chloride results in increased abundance of Cadmium] which results in increased expression of METTL6 mRNA (PMID 35301059)
- [Cadmium Chloride results in increased abundance of Cadmium] which results in increased expression of MEX3C mRNA (PMID 35301059)
- [Cadmium Chloride results in increased abundance of Cadmium] which results in decreased expression of MFAP3 mRNA (PMID 35301059)
- [Cadmium Chloride results in increased abundance of Cadmium] which results in decreased expression of MFAP4 mRNA (PMID 35301059)
- [Cadmium Chloride results in increased abundance of Cadmium] which results in decreased expression of MFGE8 mRNA (PMID 35301059)
- [Cadmium Chloride results in increased abundance of Cadmium] which results in increased expression of MFN1 mRNA (PMID 35301059)
- [Cadmium Chloride results in increased abundance of Cadmium] which results in increased expression of MFN2 mRNA (PMID 35301059)
- [Cadmium Chloride results in increased abundance of Cadmium] which results in increased expression of MFSD12 mRNA (PMID 35301059)
- [Cadmium Chloride results in increased abundance of Cadmium] which results in increased expression of MGAT1 mRNA (PMID 35301059)
- [Cadmium Chloride results in increased abundance of Cadmium] which results in increased expression of MGAT2 mRNA (PMID 35301059)
- [Cadmium Chloride results in increased abundance of Cadmium] which results in increased expression of MGAT4B mRNA (PMID 35301059)
- [Cadmium Chloride results in increased abundance of Cadmium] which results in decreased expression of MGAT4C mRNA (PMID 35301059)
- [Cadmium Chloride results in increased abundance of Cadmium] which results in increased expression of MGAT5 mRNA (PMID 35301059)
- MGMT gene SNP affects the susceptibility to Cadmium Chloride (PMID 25622337)
- [Cadmium Chloride results in increased abundance of Cadmium] which results in decreased expression of MGP mRNA (PMID 29741670)
- [Cadmium Chloride results in increased abundance of Cadmium] which results in decreased expression of MGRN1 mRNA (PMID 35301059)
- 2-bromopalmitate inhibits the reaction [[Cadmium Chloride results in increased abundance of Cadmium] which results in increased palmitoylation of MGST1 protein] (PMID 38195004)
- [Cadmium Chloride results in increased abundance of Cadmium] which results in decreased expression of MGST1 mRNA (PMID 35301059)
- [Cadmium Chloride results in increased abundance of Cadmium] which results in increased expression of MGST1 mRNA (PMID 29741670)
- [Cadmium Chloride results in increased abundance of Cadmium] which results in increased palmitoylation of MGST1 protein (PMID 38195004)
- [Cadmium Chloride results in increased abundance of Cadmium] which results in increased expression of MIB1 mRNA (PMID 35301059)
- [Cadmium Chloride results in increased abundance of Cadmium] which results in increased expression of MICU3 mRNA (PMID 35301059)
- [Cadmium Chloride results in increased abundance of Cadmium] which results in increased expression of MIEF1 mRNA (PMID 35301059)
- 2-bromopalmitate inhibits the reaction [[Cadmium Chloride results in increased abundance of Cadmium] which results in increased palmitoylation of MIF protein] (PMID 38195004)
- [Cadmium Chloride results in increased abundance of Cadmium] which results in increased palmitoylation of MIF protein (PMID 38195004)
- [Cadmium Chloride results in increased abundance of Cadmium] which results in decreased expression of MIF4GD mRNA (PMID 35301059)
- [Cadmium Chloride results in increased abundance of Cadmium] which results in increased expression of MIGA1 mRNA (PMID 35301059)
- [Cadmium Chloride results in increased abundance of Cadmium] which results in decreased expression of MILR1 mRNA (PMID 35301059)
- [Cadmium Chloride results in increased abundance of Cadmium] which results in increased expression of MINDY3 mRNA (PMID 35301059)
- MIR101 inhibits the reaction [Cadmium Chloride results in increased expression of PTGS2 mRNA] (PMID 32783891)
- MIR101 inhibits the reaction [Cadmium Chloride results in increased expression of PTGS2 protein] (PMID 32783891)
- MIR101 inhibits the reaction [Cadmium Chloride results in increased expression of VEGFA protein] (PMID 32783891)
- MIR16-2 mRNA affects the susceptibility to [Cadmium Chloride results in increased abundance of Cadmium] (PMID 33652105)
- MIR30E mRNA inhibits the reaction [Cadmium Chloride results in increased expression of SNAI1 mRNA] (PMID 30998937)
- MIR30E mRNA inhibits the reaction [Cadmium Chloride results in increased expression of SNAI1 protein] (PMID 30998937)
- MIR622 mRNA results in increased susceptibility to Cadmium Chloride (PMID 20145152)
- MIR630 mRNA results in increased susceptibility to Cadmium Chloride (PMID 20145152)
- [sodium arsenite co-treated with Cadmium Chloride co-treated with chromic oxide co-treated with chromous chloride co-treated with lead acetate] results in decreased expression of MIR9-1HG mRNA (PMID 12634122)
- MYC protein promotes the reaction [Cadmium Chloride results in increased expression of MIR92A2 mRNA] (PMID 33865896)
- [Cadmium Chloride results in increased abundance of Cadmium] which affects the expression of MKI67 mRNA (PMID 36671501)
- [Cadmium Chloride results in increased abundance of Cadmium] which results in decreased expression of MKI67 mRNA (PMID 29741670)
- [Cadmium Chloride results in increased abundance of Cadmium] which results in increased expression of MLC1 mRNA (PMID 31738976)
- Captopril inhibits the reaction [Cadmium Chloride results in increased phosphorylation of MLKL protein] (PMID 35844137)
- [Cadmium Chloride results in increased abundance of Cadmium] which results in increased expression of MLLT10 mRNA (PMID 35301059)
- [Cadmium Chloride results in increased abundance of Cadmium] which results in increased expression of MLPH mRNA (PMID 35301059)
- [Cadmium Chloride results in increased abundance of Cadmium] which results in decreased expression of MLXIP mRNA (PMID 35301059)
- [Cadmium Chloride results in increased abundance of Cadmium] which results in decreased expression of MLXIPL mRNA (PMID 35301059)
- [Cadmium Chloride results in increased abundance of Cadmium] which results in increased expression of MMADHC mRNA (PMID 35301059)
- Cadmium Chloride inhibits the reaction [Oxygen deficiency results in decreased expression of MMP1 mRNA] (PMID 20193091)
- [Cadmium Chloride results in increased abundance of Cadmium] which results in decreased expression of MMP13 mRNA (PMID 35301059)
- 2-bromopalmitate inhibits the reaction [[Cadmium Chloride results in increased abundance of Cadmium] which results in increased expression of MMP2 mRNA] (PMID 38195004)
- 3-methyladenine inhibits the reaction [Lactic Acid promotes the reaction [[Cadmium Chloride results in increased abundance of Cadmium] which results in increased expression of MMP2 protein]] (PMID 36336208)
- 4-(5-benzo(1,3)dioxol-5-yl-4-pyridin-2-yl-1H-imidazol-2-yl)benzamide inhibits the reaction [Cadmium Chloride results in increased expression of MMP2 protein] (PMID 38396353)
- 4-(6-bromo-1,3-benzodioxol-5-yl)-3a,4,5,9b-3H-cyclopenta(c)quinoline inhibits the reaction [[Cadmium Chloride results in increased abundance of Cadmium] which results in increased activity of MMP2 protein] (PMID 31468104)
- [Cadmium Chloride results in increased abundance of Cadmium] which results in decreased expression of MMP2 mRNA (PMID 29741670)
- [Cadmium Chloride results in increased abundance of Cadmium] which results in increased activity of MMP2 protein (PMID 31468104)
- [Cadmium Chloride results in increased abundance of Cadmium] which results in increased expression of MMP2 mRNA (PMID 38195004)
- [Cadmium Chloride results in increased abundance of Cadmium] which results in increased expression of MMP2 protein (PMID 34481905, 34687772, 36336208)
- Cadmium Chloride results in increased secretion of and results in increased activity of MMP2 protein (PMID 23811327)
- Deoxyglucose inhibits the reaction [[Cadmium Chloride results in increased abundance of Cadmium] which results in increased expression of MMP2 protein] (PMID 34481905)
- Lactic Acid promotes the reaction [[Cadmium Chloride results in increased abundance of Cadmium] which results in increased expression of MMP2 protein] (PMID 36336208)
- PKM protein affects the reaction [Lactic Acid promotes the reaction [[Cadmium Chloride results in increased abundance of Cadmium] which results in increased expression of MMP2 protein]] (PMID 36336208)
- [Cadmium Chloride results in increased abundance of Cadmium] which results in decreased expression of MMP25-AS1 mRNA (PMID 35301059)
- 3-methyladenine inhibits the reaction [Lactic Acid promotes the reaction [[Cadmium Chloride results in increased abundance of Cadmium] which results in increased expression of MMP9 protein]] (PMID 36336208)
- 4-(5-benzo(1,3)dioxol-5-yl-4-pyridin-2-yl-1H-imidazol-2-yl)benzamide inhibits the reaction [Cadmium Chloride results in increased expression of MMP9 protein] (PMID 38396353)
- 4-(6-bromo-1,3-benzodioxol-5-yl)-3a,4,5,9b-3H-cyclopenta(c)quinoline inhibits the reaction [[Cadmium Chloride results in increased abundance of Cadmium] which results in increased activity of MMP9 protein] (PMID 31468104)
- [Cadmium Chloride results in increased abundance of Cadmium] which results in decreased secretion of and results in decreased activity of MMP9 protein (PMID 33422613)
- [Cadmium Chloride results in increased abundance of Cadmium] which results in increased activity of MMP9 protein (PMID 31468104)
- [Cadmium Chloride results in increased abundance of Cadmium] which results in increased expression of MMP9 mRNA (PMID 33422613, 36671501)
- [Cadmium Chloride results in increased abundance of Cadmium] which results in increased expression of MMP9 protein (PMID 33422613, 34481905, 36336208)
- Deoxyglucose inhibits the reaction [[Cadmium Chloride results in increased abundance of Cadmium] which results in increased expression of MMP9 protein] (PMID 34481905)
- Lactic Acid promotes the reaction [[Cadmium Chloride results in increased abundance of Cadmium] which results in increased expression of MMP9 protein] (PMID 36336208)
- PKM protein affects the reaction [Lactic Acid promotes the reaction [[Cadmium Chloride results in increased abundance of Cadmium] which results in increased expression of MMP9 protein]] (PMID 36336208)
- [Cadmium Chloride results in increased abundance of Cadmium] which results in increased expression of MMUT mRNA (PMID 35301059)
- [Cadmium Chloride results in increased abundance of Cadmium] which results in decreased expression of MN1 mRNA (PMID 35301059)
- [Cadmium Chloride results in increased abundance of Cadmium] which results in decreased expression of MND1 mRNA (PMID 35301059)
- [Cadmium Chloride results in increased abundance of Cadmium] which results in decreased expression of MNDA mRNA (PMID 35301059)
- [Cadmium Chloride results in increased abundance of Cadmium] which results in decreased expression of MNT mRNA (PMID 35301059)
- [Cadmium Chloride results in increased abundance of Cadmium] which results in decreased expression of MOCS2 mRNA (PMID 35301059)
- [Cadmium Chloride results in increased abundance of Cadmium] which results in increased expression of MON2 mRNA (PMID 35301059)
- [Cadmium Chloride results in increased abundance of Cadmium] which results in decreased expression of MORC1 mRNA (PMID 35301059)
- [Cadmium Chloride results in increased abundance of Cadmium] which results in decreased expression of MOS mRNA (PMID 35301059)
- [Cadmium Chloride results in increased abundance of Cadmium] which results in increased expression of MOSMO mRNA (PMID 35301059)
- 2-bromopalmitate inhibits the reaction [[Cadmium Chloride results in increased abundance of Cadmium] which results in increased palmitoylation of MOXD1 protein] (PMID 38195004)
- [Cadmium Chloride results in increased abundance of Cadmium] which results in increased expression of MOXD1 mRNA (PMID 35301059)
- [Cadmium Chloride results in increased abundance of Cadmium] which results in increased palmitoylation of MOXD1 protein (PMID 38195004)
- [Cadmium Chloride results in increased abundance of Cadmium] which results in increased expression of MPDZ mRNA (PMID 35301059)
- [Cadmium Chloride results in increased abundance of Cadmium] which results in decreased expression of MPEG1 mRNA (PMID 35301059)
- [Cadmium Chloride results in increased abundance of Cadmium] which results in increased expression of MPHOSPH9 mRNA (PMID 35301059)
- [Cadmium Chloride results in increased abundance of Cadmium] which results in decreased expression of MRAP2 mRNA (PMID 35301059)
- [Cadmium Chloride results in increased abundance of Cadmium] which results in decreased expression of MRC2 mRNA (PMID 29741670)
- [Cadmium Chloride results in increased abundance of Cadmium] which results in increased expression of MRFAP1 mRNA (PMID 35301059)
- [Cadmium Chloride results in increased abundance of Cadmium] which results in decreased expression of MRFAP1L1 mRNA (PMID 35301059)
- [Cadmium Chloride results in increased abundance of Cadmium] which results in increased expression of MRLN mRNA (PMID 35301059)
- [Cadmium Chloride results in increased abundance of Cadmium] which results in increased expression of MRPL15 mRNA (PMID 35301059)
- [Cadmium Chloride results in increased abundance of Cadmium] which results in increased expression of MRPL18 mRNA (PMID 35301059)
- [Cadmium Chloride results in increased abundance of Cadmium] which results in increased expression of MRPL20 mRNA (PMID 35301059)
